iYL1228: Nitrogen Metabolism
Organism: Klebsiella pneumoniae subsp. pneumoniae MGH 78578
6 reactions and 4 genes.

reaction | equation | compartment | EC | gene rule | PMID
42A12BOOXpp: 4-(2-Aminoethyl)-1,2-benzenediol:oxygen oxidoreductase(deaminating)(flavin-containing) | Dopamine + H2O + O2 → 3,4-Dihydroxyphenylacetaldehyde + Hydrogen peroxide + Ammonium | periplasm | 1.4.3.4, 1.4.9.2, 1.4.3.21, 1.4.99.4 | tynA | -
NHFRBO: NADH:flavorubredoxin oxidoreductase | H+ + NADH + 2 Nitric oxide → H2O + Nitrous oxide + NAD+ | cytosol | 1.7.1.14 | norV and ygbD | -
NODOx: Nitric oxide dioxygenase | NADH + 2 Nitric oxide + 2 O2 → H+ + NAD+ + 2 Nitrate | cytosol | 1.14.12.17 | hmpA | -
NODOy: Nitric oxide dioxygenase | NADPH + 2 Nitric oxide + 2 O2 → H+ + NADP+ + 2 Nitrate | cytosol | 1.14.12.17 | hmpA | -
PEAMNOpp: Phenethylamine oxidase | H2O + O2 + Phenethylamine → Hydrogen peroxide + Ammonium + Phenylacetaldehyde | periplasm | 1.4.3.4, 1.4.3.22, 1.4.3.21, 1.4.3.6 | tynA | -
TYROXDApp: Tyramine:oxygen oxidoreductase(deaminating)(flavin-containing) (periplasm) | H2O + O2 + Tyramine → 4-Hydroxyphenylacetaldehyde + Hydrogen peroxide + Ammonium | periplasm | 1.4.3.4, 1.4.3.22, 1.4.9.2, 1.4.3.21, 1.4.99.4 | tynA | -

Genes: tynA, norV, ygbD, hmpA